PDS5B: innate immunity interactions
Curated in InnateDB. Organism: Homo sapiens.

EED physically associates with PDS5B (physical association). anti bait coimmunoprecipitation, epithelial cell, prostate gland, PMID 24457600
RNF2 (RING1B) physically associates with PDS5B (physical association). anti bait coimmunoprecipitation, epithelial cell, prostate gland, PMID 24457600